Pathway figure: Differential ganglioside metabolism pathways between Hs 578T and MDA-MB-231 breast cancer cells
Paper: Profiling of O-acetylated Gangliosides Expressed in Neuroectoderm Derived Cells. Sumeyye Cavdarli, et al. Int J Mol Sci. 2020 Jan;21(1):370. PMC6981417, F6
Automatic matches of the figure's words to Homo sapiens gene names (unchecked): SLC33A1, CASD1, ST8SIA1, B4GALNT1

Caption: Differential ganglioside metabolism pathways between Hs 578T and MDA-MB-231 breast cancer cells. Glycosyltransferase gene expression profile obtained by qPCR were mapped onto a subpart of the “Ganglio-sphingolipid metabolism” pathway from WikiPathways [,] based on the differential expression between two cell lines. In the squared nodes, colors vary from blue (≤ −2) to white (= 0) and red (≥ 2) to indicate the repression to the over-expression of the glycosyltransferase gene in Hs 578T compared to MDA-MB-231 cells (thick black arrows). Quantitative data concerning the relative amounts of gangliosides obtained by MALDI-QIT-TOF mass spectrometry were added to the pathway based on the comparison between Hs 578T and MDA-MB-231 cells. In the octagonal nodes, colors vary from green (≤ −8) to white (= 0) and fuchsia (≥ 8) to indicate a restraint to a rise of the amount of a given ganglioside based on the differences observed between the two cell lines. Grey color indicates the absence of any available quantitative data about the expression.
